Tumor necrosis factor receptor superfamily member 5 (gene CD40, UniProt P25942, HMDBP02803, locus 20q12-q13.2); also called B-cell surface antigen CD40, Bp50, CD40 antigen, CD40L receptor, CDw40

Organism: Homo sapiens
Type: enzyme
Location: Isoform II:Secreted
General function: Involved in receptor activity
Specific function: Receptor for TNFSF5/CD40LG
Domains: TNFR_c6 (PF00020)

Associated metabolites
Simvastatin

Gene Ontology
Function: receptor activity; signal transducer activity; molecular transducer activity

References
PMID 15489334, PMID 11780052, PMID 15340161, PMID 11676606, PMID 9605317, PMID 9511754, PMID 2475341, PMID 11172023, PMID 2463309, PMID 7530216, PMID 7533327, PMID 9718306, PMID 9432981, PMID 9037712, PMID 10984535, PMID 12005438, PMID 11675497